Network: Mevalonate pathway
KEGG network element N01635, Homo sapiens
Type: Reference

Definition
Acetyl-CoA -- ACAT >> HMGCS >> HMGCR >> MVK >> PMVK >> MVD >> IDI >> (FDPS,GGPS1) -> Farnesyl-PP

Steps
(1) Acetyl-CoA is converted or moved to Farnesyl-PP (trans, trans-Farnesyl diphosphate) by ACAT (ACAT1, ACAT2), then HMGCS (HMGCS1, HMGCS2), then HMGCR, then MVK, then PMVK, then MVD, then IDI (IDI1, IDI2), then (FDPS,GGPS1).

Metabolites
Acetyl-CoA (C00024)
trans,trans-Farnesyl diphosphate (C00448)

Genes
ACAT1; acetyl-CoA acetyltransferase 1 (GeneID 38)
ACAT2; acetyl-CoA acetyltransferase 2 (GeneID 39)
HMGCS1; 3-hydroxy-3-methylglutaryl-CoA synthase 1 (GeneID 3157)
HMGCS2; 3-hydroxy-3-methylglutaryl-CoA synthase 2 (GeneID 3158)
HMGCR; 3-hydroxy-3-methylglutaryl-CoA reductase (GeneID 3156)
MVK; mevalonate kinase (GeneID 4598)
PMVK; phosphomevalonate kinase (GeneID 10654)
MVD; mevalonate diphosphate decarboxylase (GeneID 4597)
IDI1; isopentenyl-diphosphate delta isomerase 1 (GeneID 3422)
IDI2; isopentenyl-diphosphate delta isomerase 2 (GeneID 91734)
FDPS; farnesyl diphosphate synthase (GeneID 2224)
GGPS1; geranylgeranyl diphosphate synthase 1 (GeneID 9453)

Network maps
Cholesterol biosynthesis (nt06034)

Pathways
Terpenoid backbone biosynthesis (hsa00900)

References
Buhaescu I and Izzedine H. Mevalonate pathway: a review of clinical and therapeutical implications. Clin Biochem 40:575-84 (2007) doi:10.1016/j.clinbiochem.2007.03.016
Zhang Z et al. Genomic variations of the mevalonate pathway in porokeratosis. Elife 4:e06322 (2015) doi:10.7554/eLife.06322
